# rno-miR-218a-5p

Organism: Rattus norvegicus
Source: miRTarBase
Content: experimentally tested microRNA to target interactions; genes are those of the organism named

Repressed targets with strong evidence (2):
- Rest (RE1-silencing transcription factor): Luciferase reporter assay, qRT-PCR, Western blot; PMID 27258257
- Tgm2 (transglutaminase 2): Luciferase reporter assay, Western blot (site gcAUGCUUUCA--AAGCACAu); PMID 25202021
